beta-Hydroxy-L-tyrosyl-[pcp]
KEGG compound C12462

## Properties
- Formula: C9H10NO3SR

## Reactions
- L-Tyrosyl-[pcp] + Oxygen <=> beta-Hydroxy-L-tyrosyl-[pcp] + H2O (R06752)
- beta-Hydroxy-L-tyrosyl-[pcp] <=> beta-Keto-L-tyrosyl-[pcp] (R06753)
- beta-Hydroxy-L-tyrosyl-[pcp] <=> 3-Dimethylallyl-beta-hydroxy-L-tyrosyl-[pcp] (R06760)

## Pathways
- Novobiocin biosynthesis (map00401)
- Metabolic pathways (map01100)
- Biosynthesis of secondary metabolites (map01110)

## Comment
- Generic compound in reaction hierarchy
- R = PCP (peptidyl carrier protein)

## Cross-references
- PubChem: 582852
- ChEBI: 32324
